Caption: (A) Model; Top: A functionally conserved cassette of genes from Kib/Mer to Yki/Sd is re-wired for a context-specific purpose through changes in network-level feedback. Comparison of network-level feedback switch in Hippo pathway for growth vs. post-mitotic R8 fate. In growth control (left), at least four negative feedbacks onto Yki generate homeostatic regulation for Yki’s growth promoting function. In post-mitotic R8 fate specification, positive feedback onto Yki induces an all-or-nothing decision to become pR8 and express Rh5. Four tissue-specific transcription factors (red ovals), including the conserved Otd-Tj (OTX-NRL) module, are co-expressed only in R8 in the eye and generate the permissive context for a Wts-Yki-Melt regulatory circuit and Yki positive feedback. Gray ovals are Hippo growth pathway genes not involved in R8 subtype specification. Orange ovals are genes involved in both contexts. Yellow ovals are genes that create the R8 feedback mechanism, and are yellow in the growth pathway for comparison. Bottom: Effect of Hippo pathway regulatory interactions on network-level feedback onto Yki, in growth control (left; negative feedback) or post-mitotic neural differentiation (right, positive feedback).
Paper: Opposite Feedbacks in the Hippo Pathway for Growth Control and Neural Fate. David Jukam, et al. Science. ;342(6155):1238016-1238016. PMC3796000, F6
Pathway figure: Opposite Feedbacks in the Hippo Pathway for Growth Control and Neural Fate
